MNXR145335: Acyl-CoA:acetyl-CoA C-acyltransferase

Reaction: acetyl-CoA (MNXM1104266) + Acyl-CoA (MNXM729261) = 3-Oxoacyl-CoA (MNXM1105946) + CoA (MNXM727276)
Not balanced or not checked.
Compounds:
- acetyl-CoA (MNXM1104266; chebi:57288), C23H34N7O17P3S, charge -4, SMILES CC(=O)SCCNC(=O)CCNC(=O)[C@H](O)C(C)(C)COP(=O)([O-])OP(=O)([O-])OC[C@H]1O[C@@H](N2C=NC3=C2N=CN=C3N)[C@H](O)[C@@H]1OP(=O)([O-])[O-]
- Acyl-CoA (MNXM729261; seedM:cpd11611), C22H31N7O17P3S*, charge -4, SMILES [*]C(=O)SCCNC(=O)CCNC(=O)[C@H](O)C(C)(C)COP(=O)([O-])OP(=O)([O-])OC[C@H]1O[C@@H](N2C=NC3=C(N)N=CN=C32)[C@H](O)[C@@H]1OP(=O)([O-])[O-]
- 3-Oxoacyl-CoA (MNXM1105946; seedM:cpd11637), C24H33N7O18P3S*, charge -4, SMILES [*]C(=O)CC(=O)SCCNC(=O)CCNC(=O)[C@H](O)C(C)(C)COP(=O)([O-])OP(=O)([O-])OC[C@H]1O[C@@H](N2C=NC3=C(N)N=CN=C32)[C@H](O)[C@@H]1OP(=O)([O-])[O-]
- CoA (MNXM727276; chebi:57287), C21H32N7O16P3S, charge -4, SMILES CC(C)(COP(=O)([O-])OP(=O)([O-])OC[C@H]1O[C@@H](N2C=NC3=C2N=CN=C3N)[C@H](O)[C@@H]1OP(=O)([O-])[O-])[C@@H](O)C(=O)NCCC(=O)NCCS
EC numbers: 2.3.1.16 (acetyl-CoA C-acyltransferase)

The same reaction in each source database:
- ModelSEED rxn05831 (Acyl-CoA:acetyl-CoA C-acyltransferase; R00391): Acetyl-CoA + Acyl-CoA = CoA + 3-Oxoacyl-CoA
